Important mechanotransduction signaling pathways in striated muscle cells
Use of flow, electrical, and mechanical stimulation to promote engineering of striated muscles. Swathi Rangarajan, et al. Ann Biomed Eng. ;42(7):1391-1405. PMC4069203, Fig. 3

Important mechanotransduction signaling pathways in striated muscle cells. Blue, Intracellular calcium-mediated signaling; Purple, Phospholipase C signaling; Orange, MAPK pathway; Green, PI3K pathway; Peach, JAK/STAT pathway; Yellow, Overlap between signaling pathways.
